POU6F1 (Homo sapiens): relations recorded in Comparative Toxicogenomics Database
This database curates links between chemicals and genes. Its gene-to-gene pairs are inferred by rule, often only because both genes are linked to the same chemical, so the cited papers may not show a direct effect.

POU6F1 is affected by 2,3,7,8-tetrachlorodibenzodioxine [PMID 19684285]; BKM120 [PMID 36139627]; CGP 52608 [PMID 28238834]; all-trans-retinoic acid [PMID 33167477]; aristolochic acid A [PMID 33212167]; benzo[a]pyrene [PMID 22316170, 27901495]; bisphenol A [PMID 31601247]; butanal [PMID 26079696]; cisplatin [PMID 27392435]; lead(0) [PMID 19921347, 28903495]; sotorasib [PMID 36139627]; tamoxifen [PMID 15590111]; trametinib [PMID 36139627]; valproic acid [PMID 23179753, 25979313].
POU6F1 is in a complex with RORA.